NAD biosynthesis (PW000829)

Organism: Escherichia coli K-12 MG1655
Source: ECMDB

Reactions of these enzymes among the pathway's metabolites:
1. L-Aspartic acid + Oxygen => Hydrogen peroxide + Hydrogen Ion + Iminoaspartic acid; enzyme: L-aspartate oxidase (nadB)
2. Iminoaspartic acid + Dihydroxyacetone phosphate => Phosphate + 2 Water + Quinolinic acid; enzyme: Quinolinate synthase A (nadA)
3. Nicotinic acid adenine dinucleotide + Adenosine triphosphate + Ammonium => Hydrogen Ion + Adenosine monophosphate + Pyrophosphate + NAD; enzyme: NH(3)-dependent NAD(+) synthetase (nadE)

Proteins:
L-aspartate oxidase (nadB, b2574, P10902); NH(3)-dependent NAD(+) synthetase (nadE, b1740, P18843); Nicotinate-nucleotide adenylyltransferase (nadD, b0639, P0A752); Nicotinate-nucleotide pyrophosphorylase [carboxylating] (nadC, b0109, P30011); Quinolinate synthase A (nadA, b0750, P11458)

Metabolites:
Adenosine monophosphate; Adenosine triphosphate; Ammonium; Carbon dioxide; Dihydroxyacetone phosphate; Hydrogen ion; Hydrogen peroxide; Iminoaspartic acid; L-Aspartic acid; L-Glutamate; L-Glutamine; NAD; Nicotinamide ribotide; Nicotinic acid adenine dinucleotide; Oxygen; Phosphate; Phosphoribosyl pyrophosphate; Pyrophosphate; Quinolinic acid; Water